cytochrome c oxidase, subunit III (coIII, PA0108)

Organism: Pseudomonas aeruginosa PAO1
Location: Cytoplasmic Membrane
General function: generation of precursor metabolites and energy, respiratory electron transport chain
Specific function: catalase activity, cytochrome-c oxidase activity, heme-copper terminal oxidase activity

Gene Ontology:
Component: membrane
Function: catalase activity; cytochrome-c oxidase activity; heme-copper terminal oxidase activity
Process: generation of precursor metabolites and energy; respiratory electron transport chain